Pathway figure: Nrf2-ARE Pathway: An Indicator and Modulator of Oxidative Stress in Neurodegeneration
Paper: The Nrf2-ARE Pathway: An Indicator and Modulator of Oxidative Stress in Neurodegeneration. Jeffrey A. Johnson, et al. Ann N Y Acad Sci. ;1147:61-69. PMC2605641, Fig. 2
Text mining of the figure suggests these Homo sapiens genes: GCLM, GCLC, PRX, G6PD, NQO1

Caption: Nrf2-dependent genes identified by oligonucleotide microarray analysis are depicted in shaded squares. Genes are categorized based on function and metabolic pathway. Genes are related to (A) glutathione homeostasis, (B) detoxification of H2O2 and iron homeostasis, and (C) NADPH homeostasis. Reprinted from Journal of Biological Chemistry, Volume 278, Lee et al., Identification of the NF-E2-related factor-2-dependent genes conferring protection against oxidative stress in primary cortical astrocytes using oligonucleotide microarray analysis, 12029–12038, 2003 with permission from Journal of Biological Chemistry.
